MNXR142378: 7,8 dihydropteroate synthase (methanopterin)

Reaction: 4-(B-D-ribofuranosyl)aminobenzene 5'-phosphate + (7,8-dihydropterin-6-yl)methyl diphosphate = diphosphate + 7,8-dihydropterin-6-ylmethyl-4-(B-D-ribofuranosyl) aminobenzene 5'-phosphate
Not balanced or not checked.
Compounds:
- 4-(B-D-ribofuranosyl)aminobenzene 5'-phosphate (MNXM114345; biggM:Brfap)
- (7,8-dihydropterin-6-yl)methyl diphosphate (MNXM727068; chebi:72950), C7H8N5O8P2, charge -3, SMILES NC1=NC2=C(N=C(COP(=O)([O-])OP(=O)([O-])[O-])CN2)C(=O)N1
- diphosphate (MNXM11; chebi:33019), HO7P2, charge -3, SMILES [H]OP(=O)([O-])OP(=O)([O-])[O-]
- 7,8-dihydropterin-6-ylmethyl-4-(B-D-ribofuranosyl) aminobenzene 5'-phosphate (MNXM91113; biggM:dhrfap)

The same reaction in each source database:
- BiGG DHPS3: Diphosphate + 7,8-dihydropterin-6-ylmethyl-4-(B-D-ribofuranosyl) aminobenzene 5'-phosphate = 6-hydroxymethyl-dihydropterin pyrophosphate + 4-(B-D-ribofuranosyl)aminobenzene 5'-phosphate
- ModelSEED rxn10491 (7,8 dihydropteroate synthase (methanopterin); DHPS3): 2-Amino-4-hydroxy-6-hydroxymethyl-7-8-dihydropteridinediphosphate + 4-(B-D-ribofuranosyl)aminobenzene 5'-phosphate = PPi + 7,8-dihydropterin-6-ylmethyl-4-(B-D-ribofuranosyl) aminobenzene 5'-phosphate
